MNXR100359: Transport of Glycylproline by the apical PEPT1 amino acid transporters across the brush border cells of the enterocytes of the intestine and renal cells

Reaction: PMF [side 1] + glycyl-L-proline [side 1] = PMF [side 2] + glycyl-L-proline [side 2]
Mass and charge balanced. Transport between compartments.
Compounds:
- PMF (MNXM01; mnx:PMF), H, charge 1, SMILES [H+]
- glycyl-L-proline (MNXM727167; chebi:73779), C7H12N2O3, charge 0, SMILES [NH3+]CC(=O)N1CCC[C@H]1C(=O)[O-]

The same reaction in each source database:
- BiGG GLYPROPEPT1tc (Transport of Glycylproline by the apical PEPT1 amino acid transporters across the brush border cells of the enterocytes of the intestine and renal cells): H+ [cytosol] + Glycylproline [cytosol] = H+ [extracellular] + Glycylproline [extracellular]
- Rhea 64428: glycyl-L-proline(out) + H(+)(out) = glycyl-L-proline(in) + H(+)(in)
- VMH GLYPROPEPT1tc: h [extracellular] + Glycylproline [extracellular] => h [cytosol] + Glycylproline [cytosol]
